MNXR160188: 2-Octaprenylphenol hydroxylase(NADH,mitochondrial)

Reaction: NADH + 2-Octaprenylphenol + H(+) + O2 = 2-Octaprenyl-6-hydroxyphenol + NAD(+) + H2O
Mass and charge balanced.
Compounds:
- NADH (MNXM10; chebi:57945), C21H27N7O14P2, charge -2, SMILES NC(=O)C1=CN([C@@H]2O[C@H](COP(=O)([O-])OP(=O)([O-])OC[C@H]3O[C@@H](N4C=NC5=C4N=CN=C5N)[C@H](O)[C@@H]3O)[C@@H](O)[C@H]2O)C=CC1
- 2-Octaprenylphenol (MNXM1368725; biggM:2oph), C46H70O, charge 0, SMILES CC(C)=CCCC(C)=CCCC(C)=CCCC(C)=CCCC(C)=CCCC(C)=CCCC(C)=CCCC(C)=CCC1=C(O)C=CC=C1
- H(+) (MNXM1; mnx:PROTON), H, charge 1, SMILES [H+]
- O2 (MNXM735438; chebi:15379), O2, charge 0, SMILES O=O
- 2-Octaprenyl-6-hydroxyphenol (MNXM1368540; biggM:2ohph), C46H70O2, charge 0, SMILES CC(C)=CCCC(C)=CCCC(C)=CCCC(C)=CCCC(C)=CCCC(C)=CCCC(C)=CCCC(C)=CCC1=C(O)C(O)=CC=C1
- NAD(+) (MNXM8; chebi:57540), C21H26N7O14P2, charge -1, SMILES NC(=O)C1=CC=C[N+]([C@@H]2O[C@H](COP(=O)([O-])OP(=O)([O-])OC[C@H]3O[C@@H](N4C=NC5=C4N=CN=C5N)[C@H](O)[C@@H]3O)[C@@H](O)[C@H]2O)=C1
- H2O (WATER; mnx:WATER), H2O, charge 0, SMILES [H]O[H]

The same reaction in each source database:
- BiGG OPHHXxm (2-Octaprenylphenol hydroxylase(NADH,mitochondrial)): H2O H2O + Nicotinamide adenine dinucleotide + 2-Octaprenyl-6-hydroxyphenol = H+ + Nicotinamide adenine dinucleotide - reduced + O2 O2 + 2-Octaprenylphenol
